capsule polysaccharide biosynthesis locus of Acinetobacter baumannii (PUL0061)
============================================================

Experimentally studied polysaccharide utilization locus (dbCAN-PUL).
Substrate: capsule polysaccharide
Direction: biosynthesis
Organism: Acinetobacter baumannii
Genome: KF030679.2, 1-38970
Loci: wzc- wzb- wza- gna+ wzx+ gtr32+ wzy+ gtr33+ gtr25+ gtr5+ itrA2+ gaIU+ ugd+ gpi+ gen1+ pgt1+ pgm- 
Evidence: NMR, sequence homology analysis
PMID: 31421354
CAZyme families: GT2,GT2,GT4,GT2,GT4,CE4
Paper: Acinetobacter baumannii K116 capsular polysaccharide structure is a hybrid of the K14 and revised K37 structures. 31421354, Carbohydr Res. 2019 Oct 1;484:107774. doi: 10.1016/j.carres.2019.107774. Epub 2019 Aug 8.

The genome of Acinetobacter baumannii clinical isolate, MAR-303, recovered in Russia was sequenced and found to contain a novel gene cluster at the A. baumannii K locus for capsule biosynthesis. The gene cluster, designated KL116, included four genes for glycosyltransferases (Gtrs) and a gene for a Wzy polymerase responsible for joining oligosaccharide K units into the capsular polysaccharide (CPS). The arrangement of KL116 was a hybrid of previously described A. baumannii gene clusters, with two gtr genes and the wzy gene shared by KL37 and the two other gtr genes found in KL14. The structure of the K116 CPS was established by sugar analysis and Smith degradation, along with one- and two-dimensional (1)H and (13)C NMR spectroscopy. The CPS is composed of branched pentasaccharide K units containing only neutral sugars, with three monosaccharides in the main chain and a disaccharide side chain. The K116 unit shares internal sugar linkages with the K14 and K37 units, corresponding to the presence of shared gtr genes in the gene clusters. However, the specific linkage formed by Wzy was discrepant between K116 and the previously reported K37 CPS produced by A. baumannii isolate NIPH146. The K37 structure was therefore revised in this study, and the corrected Wzy linkage found to be identical to the Wzy linkage in K116. The KL116, KL14 and KL37 gene clusters were found in genomes of a variety of A. baumannii strain backgrounds, indicating their global distribution.

Genes in order:

fkpA, 1-723 (-)
wzc, 920-3115 (-): transporter, TC 8.A.3.3.3
wzb, 3137-3565 (-)
wza, 3567-4748 (-): transporter, TC 1.B.18.3.1
gna, 4872-6149 (+)
wzx, 6152-7441 (+)
gtr32, 7441-8388 (+): CAZyme, GT2 + GT2_Glycos_transf_2
wzy, 8395-9777 (+)
gtr33, 9782-10723 (+): CAZyme, GT2 + GT2_Glycos_transf_2
gtr25, 10727-11761 (+): CAZyme, GT4
gtr5, 11768-12595 (+): CAZyme, GT2 + GT2_Glycos_transf_2
itrA2, 12608-13228 (+): transporter, TC 9.B.18.1.2
galU, 13253-14128 (+)
ugd, 14244-15506 (+)
gpi, 15503-17173 (+)
gne1, 17166-18185 (+)
pgt1, 18321-20162 (+)
pgm, 20189-21559 (-)
lldP, 21933-23600 (+): transporter, TC 2.A.14.1.1
AGS44985.1, 23940-24386 (-)
AGS44986.1, 24461-25030 (-)
ampC, 25111-26262 (+)
ampC, 26328-26439 (-)
aspS, 26540-28318 (+)
gtrOC21, 28675-29613 (+)
gtrOC20, 29882-30670 (+)
rmlC, 30698-31249 (-)
rmlA, 31239-32129 (-)
rmlD, 32126-33085 (-)
rmlB, 33022-34089 (-)
gtrOC19, 34225-35268 (-)
gtrOC18, 35281-36264 (-): CAZyme, GT4
pda2, 36267-36974 (-): CAZyme, CE4
gtrOC1, 37090-37977 (-)
ilvE, 38044-38970 (-)